Ortholog: centrosomal protein CEP104
KEGG ortholog K16458
Symbol: CEP104

Diseases
Joubert syndrome and related disorders (H00530)
Autosomal recessive intellectual developmental disorder (H00768)

Functional classification
KEGG Orthology (KO) > Brite Hierarchies > Protein families: genetic information processing > Chromosome and associated proteins
KEGG Orthology (KO) > Brite Hierarchies > Protein families: signaling and cellular processes > Cilium and associated proteins
Chromosome and associated proteins > Eukaryotic type > Centrosome formation proteins > Centriole proteins
Cilium and associated proteins > Primary cilia and associated proteins > Other primary cilia associated proteins

Genes in model organisms
Homo sapiens (human): CEP104
Mus musculus (house mouse): Cep104
Drosophila melanogaster (fruit fly): CG10137
Caenorhabditis elegans (nematode): C40H1.3, T06D8.2
Rattus norvegicus (rat): Cep104
Danio rerio (zebrafish): cep104

References
Jiang K et al. A Proteome-wide screen for mammalian SxIP motif-containing microtubule plus-end tracking proteins. Curr Biol 22:1800-7 (2012) doi:10.1016/j.cub.2012.07.047
Munton RP et al. Qualitative and quantitative analyses of protein phosphorylation in naive and stimulated mouse synaptosomal preparations. Mol Cell Proteomics 6:283-93 (2007) doi:10.1074/mcp.M600046-MCP200
